ZNF205 (zinc finger protein 205)
Signalling relations curated in SPIKE. Organism: Homo sapiens.

Interacts with: MDFI (IP) [PMID 16189514, 16713569]; CCDC85B (Y2H) [PMID 16189514]; UBQLN4 (IP) [PMID 16713569]; TRAF2 (IP) [PMID 16189514, 16713569]; CALCOCO2 (Y2H) [PMID 16189514]